# SUN1
Organism: Homo sapiens

Complexes listed under this subunit:
SUN1 x3 [PDB; PDB:8au0]
LINC complex, SUN1-SYNE3 variant: SUN1 x2, SYNE3 x6 [ComplexPortal; PMID 33393904, 14755292, 22632968, 33058875]
LINC complex, SUN1-KASH5 variant: SUN1 x2, KASH5 x6 [ComplexPortal, PDB; PMID 33393904, 14755292; PDB:6r2i, PDB:6R2I]
LINC complex, SUN1-SYNE1 variant: SUN1 x2, SYNE1 x6 [ComplexPortal, PDB; PMID 33393904, 14755292, 22632968; PDB:6R15, PDB:6r15]
LINC complex, SUN1-KASH6 complex: SUN1 x3, IRAG2 x6 [ComplexPortal, PDB; PMID 14755292, 38291267; PDB:8b5x, PDB:7z8y, PDB:7Z8Y, PDB:8b46, PDB:8B5X, PDB:8B46]